Category: AuxillaryTransportUnit;SodiumChannelBeta
Organism: Homo sapiens
Source: Almen2009, classes

Members (4):
- SCN1B, SCN2B, SCN3B, SCN4B